Rose oil (NF)
KEGG drug D05764
Also called: Rose oil (TN)

[Efficacy]
  Pharmaceutic aid (perfume)

[Classification]
  Therapeutic category of drugs in Japan > 7  Agents not mainly for therapeutic purpose > 71  Dispensing medicines > 714  Flavorings, deodorants, coloring agents > 7149  Others
  Risk category of Japanese OTC drugs > Third-class OTC drugs > Crude drugs > Rose oil
  Crude drugs > Dicot plants: rosids > Rosaceae (rose family)

[Comment]
  Rosaceae (rose family) fresh flower of rose
  Obtained by steam distillation
  Major component: Citronellol
  Therapeutic category: 7149
  Product: D05764<JP>

[Cross-references]
  CAS: 8007-01-0
  PubChem: 47207425
  » Japanese version   » Back
